MNXR110904: n-tetradecanoyl-CoA,NADPH:O2 oxidoreductase [11-(E) desaturating]

Reaction: tetradecanoyl-CoA (MNXM1104283) + 5 H(+) (MNXM1) + O2 (MNXM735438) + NADPH (MNXM738702) = trans-tetradec-11-enoyl-CoA (MNXM2437) + NADP(+) (MNXM5) + 2 H2O (WATER)
Mass and charge balanced.
EC numbers: 1.14.99.31 (Transferred entry: 1.14.19.24)

The same reaction in each source database:
- KEGG R07216 (n-tetradecanoyl-CoA,NADPH:O2 oxidoreductase [11-(E) desaturating]): Tetradecanoyl-CoA + NADPH + H+ + Oxygen <=> (E)-11-Tetradecenoyl-CoA + NADP+ + 2 H2O
- ModelSEED rxn04994 (n-tetradecanoyl-CoA,NADPH:O2 oxidoreductase [11-(E) desaturating]; R07216; myristoyl-CoA 11-(E) desaturase; n-tetradecanoyl-CoA,NAD(P)H:O2 oxidoreductase [11-(E) desaturating]): NADPH + O2 + H+ + Myristoyl-CoA = 2 H2O + NADP + (11E)-Tetradecenoyl-CoA
